Pathway figure: Simulation Predicts IGFBP2-HIF1A Interaction Drives Glioblastoma Growth
Paper: Simulation Predicts IGFBP2-HIF1α Interaction Drives Glioblastoma Growth. Ka Wai Lin, et al. PLoS Comput Biol. 2015 Apr;11(4):e1004169. PMC4401766, F1
Candidate Homo sapiens genes, from OCR of the figure and alias matching: IGFBP2, VHL, HIF1A
Candidate Mus musculus genes, from OCR of the figure and alias matching: Igfbp2, Vhl, Hif1a

Caption: (A) Microscope image of glioma spheroids grown in vitro. Inset illustrates detailed intracellular insulin signaling. HIF1α = hypoxia-inducible factor 1 α, IGFBP2 = Insulin like growth factor binding protein 2, IGFI = Insulin like growth factor 1, IGFIR = Insulin like growth factor receptor 1, VHL = von Hippel-Lindau complex, PHDs = prolyl hydroxylase domain proteins and Ub = Ubiquitinated. (B) Schematic of the simplified insulin signaling pathway used in the computational model.
